TDH2 (SGD:S000003769)
Organism: Saccharomyces cerevisiae S288C
Type: Gene Ontology causal activity model

Annotated activities:
- TDH2 has glyceraldehyde-3-phosphate dehydrogenase (NAD+) (phosphorylating) activity [direct assay: PMID 3905788]
- TDH2 has melatonin binding [direct assay: PMID 31708896]
- TDH2 acts in apoptotic process [mutant phenotype: PMID 17726063]
- TDH2 acts in gluconeogenesis [expression pattern: PMID 3905788]
- TDH2 acts in glycolytic process [expression pattern: PMID 3905788]
- TDH2 acts in reactive oxygen species metabolic process [mutant phenotype: PMID 17726063]
- TDH2 has promoter-specific chromatin binding; input ENO2 [direct assay: PMID 27184763]
Other statements:
- TDH2 (located in cytoplasm) [high throughput direct assay: PMID 11914276]
- TDH2 (located in cytosol) [direct assay: PMID 11158358]
- TDH2 (located in fungal-type cell wall) [direct assay: PMID 11158358]
- TDH2 (located in lipid droplet) [direct assay: PMID 10515935]
- TDH2 (located in mitochondrion) [direct assay: PMID 16962558]
- TDH2 (located in nucleus) [high throughput direct assay: PMID 26928762]
- TDH2 (located in plasma membrane) [high throughput direct assay: PMID 16622836]